Operon: yijO
Organism: Escherichia coli K-12 MG1655
Source: RegulonDB 14.5
Location: 4147466-4148317, reverse strand
Promoter sequences: the transcription start is the capital letter

Genes in order:
1. yijO (b3954): putative DNA-binding transcriptional regulator YijO

Transcription units:
- yijO; repressed by Nac. Weak evidence.
